Complex: Arnt-Ahrr complex
Species: Mus musculus
Database: CORUM
Functions: response to xenobiotic stimulus
Purification: coimmunoprecipitation
Reference: PMID 9887096

Subunits (2):
- Ahrr (aryl-hydrocarbon receptor repressor): Aryl hydrocarbon receptor repressor
- Arnt (aryl hydrocarbon receptor nuclear translocator): Aryl hydrocarbon receptor nuclear translocator
